Delta-like 1 (DLL1)
Organism: Homo sapiens

Receptors in cell-cell communication lists:
- NOTCH 1-4: listed by Kirouac 2010